Automatic matches of the figure's words to Homo sapiens gene names (unchecked): VCAM1, PDK1, GRB2, PTEN, GSK3B, PGP
Automatic matches of the figure's words to Mus musculus gene names (unchecked): Vcam1, Pdk1, Grb2, da, Pten, Gsk3b, ras, Pgp

Caption: Inflammation: PI3K/Akt pathway mediates eNOS activation which could inhibit VCAM-1 expression in endothelial cells. BBB disruption: Inhibition of GSK3β was shown to promote tight junction stability in BBB and insulin enhanced the BBB integrity via PI3K/Akt/GSK3β pathway. Aβ accumulation: Insulin exposure promoted Aβ degradation via an increase in insulin-degrading enzyme (IDE) expression in astrocytes, via activation of the ERK-mediated pathway. In neurons, Aβ exposure was shown to induce insulin resistance by inhibiting IRS1, PDK-dependent Akt activation, and activating p38 pathway. Preliminary data from our lab suggests that Aβ could have a similar effect on these pathways in BBB endothelial cells.
Paper: Mapping the dynamics of insulin-responsive pathways in the blood–brain barrier endothelium using time-series transcriptomics data. Zengtao Wang, et al. NPJ Syst Biol Appl. 2022;8:29. PMC9381797, F1
Pathway figure: Insulin signaling pathway was found to be associated with cerebrovascular pathologies in AD including inflammation, BBB disruption, and AB accumulation
